Metabolomic Characteristics of Liver and Cecum Contents in High-Fat-Diet-Induced Obese Mice Intervened with Lactobacillus plantarum FRT10
Metabolomic Characteristics of Liver and Cecum Contents in High-Fat-Diet-Induced Obese Mice Intervened with Lactobacillus plantarum FRT10. Hongying Cai, et al. Foods. 2022 Aug;11(16):2491. PMC9407591, F3

Schematic diagram of the metabolic pathway of FRT10 intervention in obesity according to metabolites analysis of liver and cecum contents. Blue indicated the presence of metabolites in the liver, red indicated the presence of metabolites in cecum contents, and green indicated the presence of metabolites in both liver and cecum contents. ↑ indicated an upward trend and ↓ indicated a downward trend. DAG—diglyceride; TG—triacylglycerols; SAM—S-adenosylmethionine; SAH—S-adenosine homocysteine; PC—phosphatidylcholine; PA—phosphatidic acid; PS—phosphatidylserine; PE—phosphatidylethanolamine.
